RbkR regulon
Candidatus Methanoregula boonei 6A8, RegPrecise 3

Biological process: Riboflavin biosynthesis
Effector: Flavin mononucleotide
Regulator family: [Other]
Regulator locus tag: Mboo_0159
Regulog: RbkR - Methanomicrobiales
Regulator type: Transcription factor
Size: 2 genes in 1 operons
Method: comparative genomics reconstruction; positions are relative to the first gene's start codon

Regulated operons:
Operon rbkR-ribB
  Site: CATCTCAATTTTGATAAG at -19 (score 5.6)
  rbkR (Mboo_0159): DNA-binding HTH domain in riboflavin kinase / CTP-dependent archaeal riboflavin kinase
  ribB (Mboo_0160): 3,4-dihydroxy-2-butanone 4-phosphate synthase
